Organism: Homo sapiens

Regulation collected from pathway and interaction resources:
- MAPK3 (Mitogen-activated protein kinase 3) acts on [this gene product] [PhosphoSite; PMID 28630428]
- AR (Androgen receptor) regulates transcription of [this gene product] [HTRIdb; PMID 20610535]
- RUNX1 (Runt-related transcription factor 1) represses transcription of [this gene product] [TRRUST, DoRothEA confidence D; PMID 19328795]
- Phosphorylation at Thr1257 by MAPK3 [PhosphoSite]
- Binding partners, no direction known: CPSF2 [HINT, IntAct, SPIKE; PMID 18288197, 18688255, 26496610, 32029631, 33961781, 35177536]; HSF1 [HPRD, Lit-BM-17; PMID 14707147]; HTT [HPRD, SPIKE; PMID 9700202, 16713569]; SSU72 [DIP, HINT, Lit-BM-17; PMID 20861839, 23070812, 27880917]; WWOX [DOMINO, SPIKE; PMID 16055720]

Intercellular roles and location: intracellular, plasma membrane, tight junction, transmembrane

Target: SYMPK
Identifier: Q92797
Protein name: Symplekin